Ortholog: glutamate---methylamine ligase
KEGG ortholog K01949
Symbol: gmaS
EC: 6.3.4.12

## Functional classification
KEGG Orthology (KO) > Not Included in Pathway or Brite > Unclassified: metabolism > Enzymes with EC numbers
Enzymes > 6. Ligases > 6.3  Forming carbon-nitrogen bonds > 6.3.4  Other carbon-nitrogen ligases > 6.3.4.12  glutamate---methylamine ligase

## Cross-references
COG: COG0174
GO: 0047943

## References
Gruffaz C et al. Genes of the N-methylglutamate pathway are essential for growth of Methylobacterium extorquens DM4 with monomethylamine. Appl Environ Microbiol 80:3541-50 (2014) PMID:24682302
